# Schaftoside
KEGG compound C10181

[Properties]
Formula: C26H28O14
Exact mass: 564.1479
Mol weight: 564.49

[Classification]
Lipids > PK  Polyketides > PK12 Flavonoids > PK1211 Flavones and Flavonols
Phytochemical compounds > Flavonoids > Flavonoids > Flavones
Glycosides > C-glycosides

[Cross-references]
CAS: 51938-32-0
PubChem: 12367
ChEBI: 9047
LIPIDMAPS: LMPK12110207
KNApSAcK: C00006177
J-GLOBAL: J10.417E
